Relations of Homo sapiens MBIP in Comparative Toxicogenomics Database, through Pathway Commons
Pathway Commons computed the links between genes from records about chemicals. Many just mean that two genes share a chemical or a treatment in the cited papers.

MBIP has its expression controlled by NOG [PMID 27188386]; PPARA [PMID 19710929].
MBIP is affected by (+)-catechin [PMID 24763279]; FR900359 [PMID 37730182]; Lactic Acid [PMID 30851411]; N(alpha)-methyl-L-tryptophan [PMID 31054353]; caffeine [PMID 35688186]; copper(II) sulfate [PMID 19549813]; coumarin [PMID 35688186]; crocidolite asbestos [PMID 17331233]; dicrotophos [PMID 28302478]; dorsomorphin [PMID 27188386]; doxorubicin [PMID 29803840]; formaldehyde [PMID 20655997]; perfluorooctane-1-sulfonic acid [PMID 27153767]; pirinixic acid [PMID 19710929]; quercetin [PMID 21632981]; trichostatin A [PMID 26272509, 27188386]; valproic acid [PMID 23179753, 28001369]; zoledronic acid [PMID 24714768].